Organism: Delftia acidovorans (strain DSM 14801 / SPH-1)

Member: Phosphate acyltransferase, gene plsX (Daci_5273), UniProt A9BNK7, EC 2.3.1.274
  a fatty acyl-[ACP] + phosphate = an acyl phosphate + holo-[ACP] [RHEA:42292]
  Location: Cytoplasm
  Function: Catalyzes the reversible formation of acyl-phosphate (acyl-PO(4)) from acyl-[acyl-carrier-protein] (acyl-ACP). This enzyme utilizes acyl-ACP as fatty acyl donor, but not acyl-CoA.
  Evidence for the pathway: by sequence model

Pathway: phospholipid metabolism (lipid metabolism) in Delftia acidovorans (strain DSM 14801 / SPH-1).
